Organism: Saccharomyces cerevisiae
Category: Metabolite Pathway / Metabolic

## Summary
The biosynthesis of unsaturated fatty acids begins with palmitic acid interacting with ATP and Coenzyme A through an acyl-CoA synthetase resulting in the release of AMP, diphosphate and palmitoyl-CoA. This compound then enters the cycle of unsaturated fatty acid elongation This cycle starts with the acyl-CoA reacting with a hydrogen ion and a malonyl-CoA through a 3-oxo-stearoyl-CoA synthase resulting in the release of a coenzyme A, a carbon dioxide molecule and a 3-oxoacyl-CoA. The 3-oxoacyl-CoA then reacts with a hydrogen ion and an NADPH through a 3-oxoacyl-CoA reductase resulting in the release of an NADP and a (3R)-3-hydroxy-acyl-CoA. The resulting compound then reacts with a trans-2-enoyl-CoA hydratase 2 resulting in the release of water and trans-2,3-dehydroacyl-CoA. This compound then reacts with a hydrogen ion and a NADPH through a enoyl-CoA reductase resulting in the release of a NADP and a new acyl-CoA. The cycle goes from palmitoyl-CoA-->stearoyl-CoA-->eicosanoyl-CoA-->docosanoyl-CoA-->tetracosanoyl-CoA-->hexacosanoyl-CoA. The long chain fatty acids are then incorporated into the sphingolipid pathway. The long chain fatty acid reacts with a phytosphingosine through a ceramide synthase resulting in the release of a hydrogen ion, a coenzyme A and a N-acyl-phytosphinganine.

## Proteins
3-ketoacyl-CoA synthase ELO1 (ELO1, P39540); Long-chain-fatty-acid--CoA ligase 2 (FAA2, P39518); Serine palmitoyltransferase 1 (LCB1, P25045); 3-ketosphinganine reductase (TSC10, P38342); dihydrosphingosine C-4 hydroxylase (SUR2, P38992); Peroxisomal hydratase-dehydrogenase-epimerase (FOX2, Q02207); 3-oxoacyl-[acyl-carrier-protein] reductase (OAR1, P35731); 2-enoyl thioester reductase (ETR1, P38071); long chain fatty acyl:CoA synthetase (FAA4, P47912); Very long-chain fatty acid transport protein (FAT1, P38225); Long-chain-fatty-acid--CoA ligase 3 (FAA3, P39002); Long-chain-fatty-acid--CoA ligase 1 (FAA1, P30624); Ceramide synthase subunit LIP1 (LIP1, A6ZN14); ferrocytochrome b5

## Metabolites
(2E)-Octadecenoyl-CoA; (3R)-3-hydroxy-stearoyl-CoA; 3-Dehydrosphinganine; 3-Oxooctadecanoyl-CoA; Adenosine monophosphate; Adenosine triphosphate; Carbon dioxide; Coenzyme A; Hydrogen Ion; L-Serine; Malonyl-CoA; N-stearoylphytosphingosine; NADP; NADPH; Oxygen; Palmitic acid; Palmityl-CoA; Phytosphingosine; Pyrophosphate; Sphinganine; Stearoyl-CoA; Water; ferricytochrome b5

## Reactions
1. Coenzyme A + Palmitic acid + Adenosine triphosphate => Palmityl-CoA + Adenosine monophosphate + Pyrophosphate; catalyst: Acyl-CoA synthase (FAA4, FAA1, FAA3, FAT1, FAA2); EC 6.2.1.3
2. Palmityl-CoA + L-Serine => 3-Dehydrosphinganine + Carbon dioxide; catalyst: Serine palmitoyltransferase 1 (LCB1); EC 2.3.1.50; in Cytosol
3. Hydrogen Ion + NADPH + 3-Dehydrosphinganine => Sphinganine + NADP; catalyst: 3-ketosphinganine reductase (TSC10); EC 1.1.1.102
4. Sphinganine + 2 Hydrogen Ion + Oxygen + ferrocytochrome b5 => Water + Phytosphingosine + ferricytochrome b5; catalyst: dihydrosphingosine C-4 hydroxylase (SUR2); EC 1.-.-.-
5. Palmityl-CoA + Hydrogen Ion + Malonyl-CoA => Coenzyme A + Carbon dioxide + 3-Oxooctadecanoyl-CoA; catalyst: 3-ketoacyl-CoA synthase ELO1 (ELO1); EC 2.3.1.199
6. Hydrogen Ion + NADPH + 3-Oxooctadecanoyl-CoA => (3R)-3-hydroxy-stearoyl-CoA + NADP; catalyst: 3-oxoacyl-[acyl-carrier-protein] reductase (OAR1); EC 1.1.1.100
7. (3R)-3-hydroxy-stearoyl-CoA => Water + (2E)-Octadecenoyl-CoA; catalyst: Peroxisomal hydratase-dehydrogenase-epimerase (FOX2); EC 4.2.1.119,1.1.1.n12
8. (2E)-Octadecenoyl-CoA + Hydrogen Ion + NADPH => Stearoyl-CoA + NADP; catalyst: 2-enoyl thioester reductase (ETR1); EC 1.3.1.10,1.3.1.38
9. Stearoyl-CoA + Phytosphingosine => Coenzyme A + Hydrogen Ion + N-stearoylphytosphingosine; catalyst: Ceramide synthase subunit LIP1 (LIP1)

## References
PMID 12452424, PMID 12069845, PMID 12484746, PMID 16730802, PMID 16980694, PMID 11113186, PMID 16950653, PMID 7962057, PMID 8027063, PMID 10092594, PMID 11330035, PMID 8206942, PMID 22493507, PMID 17652520, PMID 2066332, PMID 8058731, PMID 9169872

Pathway: Biosynthesis of Unsaturated Fatty Acids (Stearoyl-CoA) (SMP0002347, PW002435)